Organism: Burkholderia pseudomallei (strain 1106a)

Member: Elongation factor P, gene efp (BURPS1106A_2833), UniProt A3NXK9
  Location: Cytoplasm
  Function: Involved in peptide bond synthesis. Stimulates efficient translation and peptide-bond synthesis on native or reconstituted 70S ribosomes in vitro. Probably functions indirectly by altering the affinity of the ribosome for aminoacyl-tRNA, thus increasing their reactivity as acceptors for peptidyl transferase.
  Evidence for the pathway: by sequence model

Pathway: polypeptide chain elongation (protein biosynthesis) in Burkholderia pseudomallei (strain 1106a).
